Glutamate metabolism in Yersinia pestis CO92
Subsystem of iPC815, a genome-scale metabolic model of Yersinia pestis CO92. It holds 2 reactions and 3 genes.

1. Glutamine synthetase, EC 6.3.1.2
   ATP + L-Glutamate + Ammonium -> ADP + L-Glutamine + H+ + Phosphate  (cytosol)
   Genes: glnA [YPO0024]

2. Glutamate synthase (NADPH), EC 1.4.1.13
   2-Oxoglutarate + L-Glutamine + H+ + NADPH -> 2 L-Glutamate + NADP+  (cytosol)
   Genes: gltB [YPO3557] and YPO_RS18755 [YPO3558]